Gln-tRNA(Gln)
Type: small molecule
Organism: Homo sapiens
Identifier: CHEBI:29166

Curated causal relations that act on it:
Multiaminoacyl-tRNA synthetase (complex: EEF1E1, EPRS1, DARS1, IARS1, QARS1, RARS1, MARS1, AIMP1, AIMP2, KARS1, LARS1) up-regulates the quantity of Gln-tRNA(Gln) (small molecule) by chemical modification.
  Evidence (PMID 28271488; Homo sapiens): Aminoacyl-tRNA synthetases (AARSs) are essential enzymes that specifically aminoacylate one tRNA molecule by the cognate amino acid. In mammals, nine synthetases, those specific for amino acids Arg, Asp, Gln, Glu, Ile, Leu, Lys, Met and Pro, associate into a multi-aminoacyl-tRNA synthetase complex, an association which is believed to play a key role in the cellular organization of translation, but also in the regulation of the translational and nontranslational functions of these enzymes.

glutamine (small molecule) up-regulates the quantity of Gln-tRNA(Gln) (small molecule) as its precursor.
  Evidence (PMID 28271488; Homo sapiens): Aminoacyl-tRNA synthetases (AARSs) are essential enzymes that specifically aminoacylate one tRNA molecule by the cognate amino acid. In mammals, nine synthetases, those specific for amino acids Arg, Asp, Gln, Glu, Ile, Leu, Lys, Met and Pro, associate into a multi-aminoacyl-tRNA synthetase complex, an association which is believed to play a key role in the cellular organization of translation, but also in the regulation of the translational and nontranslational functions of these enzymes.

tRNA(Gln) (small molecule) up-regulates the quantity of Gln-tRNA(Gln) (small molecule) as its precursor.
  Evidence (PMID 28271488; Homo sapiens): Aminoacyl-tRNA synthetases (AARSs) are essential enzymes that specifically aminoacylate one tRNA molecule by the cognate amino acid. In mammals, nine synthetases, those specific for amino acids Arg, Asp, Gln, Glu, Ile, Leu, Lys, Met and Pro, associate into a multi-aminoacyl-tRNA synthetase complex, an association which is believed to play a key role in the cellular organization of translation, but also in the regulation of the translational and nontranslational functions of these enzymes.

EEF1A1 (Elongation factor 1-alpha 1) up-regulates Gln-tRNA(Gln) (small molecule) by relocalization.
  Evidence (PMID 23699257; Homo sapiens): During protein synthesis, eEF1A binds to and delivers aminoacylated tRNAs (aa-tRNAs) to the elongating ribosome (Fig. 1). GTP bound to eEF1A is hydrolyzed upon codon-anticodon match between an aa-tRNA in the A site of the ribosome and mRNA bound to the ribosome.

EEF1A1P5 (Putative elongation factor 1-alpha-like 3) up-regulates Gln-tRNA(Gln) (small molecule) by relocalization.
  Evidence (PMID 23699257; Homo sapiens): During protein synthesis, eEF1A binds to and delivers aminoacylated tRNAs (aa-tRNAs) to the elongating ribosome (Fig. 1). GTP bound to eEF1A is hydrolyzed upon codon-anticodon match between an aa-tRNA in the A site of the ribosome and mRNA bound to the ribosome.

EEF1A2 (Elongation factor 1-alpha 2) up-regulates Gln-tRNA(Gln) (small molecule) by relocalization.
  Evidence (PMID 23699257; Homo sapiens): During protein synthesis, eEF1A binds to and delivers aminoacylated tRNAs (aa-tRNAs) to the elongating ribosome (Fig. 1). GTP bound to eEF1A is hydrolyzed upon codon-anticodon match between an aa-tRNA in the A site of the ribosome and mRNA bound to the ribosome.